NAD(+) biosynthesis in Nematostella vectensis (Starlet sea anemone)

Class: Cofactor biosynthesis

Sub-pathway: quinolinate from L-kynurenine
Step 2 of 3: Kynureninase, gene kynu, UniProt A7SCH8, EC 3.7.1.3
  L-kynurenine + H2O = anthranilate + L-alanine + H(+) [RHEA:16813]
  3-hydroxy-L-kynurenine + H2O = 3-hydroxyanthranilate + L-alanine + H(+) [RHEA:25143]
  Cofactors: pyridoxal 5'-phosphate
  Location: Cytoplasm
  Evidence for the pathway: by sequence model
Step 3 of 3: 3-hydroxyanthranilate 3,4-dioxygenase, gene v1g178517, UniProt A7RIT9, EC 1.13.11.6
  3-hydroxyanthranilate + O2 = (2Z,4Z)-2-amino-3-carboxymuconate 6-semialdehyde [RHEA:17953]
  Cofactors: Fe(2+)
  Location: Cytoplasm
  Evidence for the pathway: by sequence model

Sub-pathway: nicotinate D-ribonucleotide from quinolinate
Step 1 of 1: Nicotinate-nucleotide pyrophosphorylase [carboxylating], gene qprt, UniProt A7SG73, EC 2.4.2.19
  nicotinate beta-D-ribonucleotide + CO2 + diphosphate = quinolinate + 5-phospho-alpha-D-ribose 1-diphosphate + 2 H(+) [RHEA:12733]
  Function: Involved in the catabolism of quinolinic acid (QA).
  Evidence for the pathway: by similarity
